Organism: Pseudomonas aeruginosa PAO1
Location: Cytoplasmic Membrane
General function: regulation of transcription, DNA-templated, DNA-templated transcription, initiation
Specific function: sigma factor activity, DNA binding, sequence-specific DNA binding transcription factor activity

Protein: probable sigma-70 factor, ECF subfamily (PA2896)